Published model iMP429_fixed: Methionine and cysteine metabolism
Organism: an organism that the file does not name
3 reactions and 3 genes.
The model file names no subsystems; reactions are grouped by the subsystem or pathway that their identifiers have in BiGG, VMH, KEGG or MetaCyc, so a group may be only a fragment of its pathway.

reaction | equation | compartment | EC | gene rule | PMID
cysteine synthase (Thiosulfate) | O-Acetyl-L-serine + Reduced thioredoxin + Thiosulfate <-> Acetate + L-Cysteine + proton + Sulfite + Oxidized thioredoxin | cytosol | - | stu0846 or stu0366 | -
ribosylhomocysteinase | H2O + S-Ribosyl-L-homocysteine -> L-Homocysteine + D-Ribose | cytosol | - | - | -
5 methyltetrahydropteroyltriglutamate homocysteine S methyltransferase | 5 Methyltetrahydropteroyltri L glutamate + L-Homocysteine -> L-Methionine + Tetrahydropteroyltri L glutamate | cytosol | - | stu0785 | -